Vitamin B12 transporter BtuB (btuB, b3966, UniProt P06129); also called Cobalamin receptor, Outer membrane cobalamin translocator

Organism: Escherichia coli K-12 MG1655
Location: Cell outer membrane; Multi-pass membrane protein
General function: Involved in receptor activity
Specific function: Involved in the active translocation of vitamin B12 (cyanocobalamin) across the outer membrane to the periplasmic space. It derives its energy for transport by interacting with the trans-periplasmic membrane protein tonB. Is also a receptor for bacteriophages BF23 and C1, and for A and E colicins

Metabolites:
Adenosylcobalamin; Cob(I)alamin; Cobinamide; Cyanocobalamin; Hydrogen ion

Gene Ontology:
Component: cell part; membrane
Function: molecular transducer activity; receptor activity; signal transducer activity; transporter activity
Process: cobalamin transport; establishment of localization; transport; vitamin transport

References:
PMID 8265357, PMID 9278503, PMID 10485884, PMID 14499604, PMID 12595710, PMID 12652322, PMID 11705387, PMID 8093236, PMID 2687240, PMID 1999392, PMID 16738553, PMID 3882670, PMID 14528295, PMID 9298646, PMID 9852020